Pathway figure: Effects of Stress and Diet on the “Brain–Gut” and “Gut–Brain” Pathways in Animal Models of Stress and Depression
Paper: The Effects of Stress and Diet on the “Brain–Gut” and “Gut–Brain” Pathways in Animal Models of Stress and Depression. Mauritz F. Herselman, et al. Int J Mol Sci. 2022 Feb;23(4):2013. PMC8875876, F3

Caption: The brain-to-gut effects of activation of the autonomic nervous system in response to chronic stress. Exposure to stress activates the sympatho–adrenomedullary system which results in the release of catecholamines from the adrenal medulla via activation of the splanchnic nerve []. Catecholamines released by the adrenal medulla exert various effects on different peripheral organs, however they may also travel via the circulation to the gut where they may diffuse into the lumen and modulate the gut microbiota []. Exposure to stress also exerts effects over the enteric nervous system (ENS), by driving activation of sympathetic nerve terminals which release catecholamines that bind adrenergic receptors in the ENS, thus modulating intestinal motility and permeability []. Chronic stress also inhibits the vagus nerve. This results in increased splenic TNF-α release, exacerbated by Substance-P-driven responses by intrinsic nerves of the ENS []. Inhibition of the vagus nerve by chronic stress also inhibits the cholinergic anti-inflammatory pathway, stimulating TNF-α release by macrophages in the gut []. This increase in pro-inflammatory cytokines may lead to intestinal inflammation, compromising intestinal barrier integrity, but may also modulate the gut microbiota [,].
